Ortholog: carboxypeptidase B
KEGG ortholog K01291
Symbol: CPB1
EC: 3.4.17.2

[Pathways]
- Pancreatic secretion (map04972)
- Protein digestion and absorption (map04974)

[Functional classification]
- KEGG Orthology (KO) > Brite Hierarchies > Protein families: metabolism > Peptidases and inhibitors
- Enzymes > 3. Hydrolases > 3.4  Acting on peptide bonds (peptidases) > 3.4.17  Metallocarboxypeptidases > 3.4.17.2  carboxypeptidase B
- Peptidases and inhibitors > Metallo peptidases > Family M14: carboxypeptidase A family

[Genes in model organisms]
- Homo sapiens (human): CPB1
- Mus musculus (house mouse): Cpb1
- Rattus norvegicus (rat): Cpb1
- Danio rerio (zebrafish): cpb1

[Cross-references]
- GO: 0004181

[References]
- Aloy P et al. Comparative analysis of the sequences and three-dimensional models of human procarboxypeptidases A1, A2 and B. Biol Chem 379:149-55 (1998) PMID:9524066
- Whitcomb DC and Lowe ME. Human pancreatic digestive enzymes. Dig Dis Sci 52:1-17 (2007) doi:10.1007/s10620-006-9589-z
